Participants:
- N(6)-methyladenosine [N6-methyladenosine]: CHEBI:21891; formula C11H15N5O4, charge 0; SMILES CNc1ncnc2c1ncn2[C@@H]1O[C@H](CO)[C@@H](O)[C@H]1O
- ATP [ATP(4−)]: CHEBI:30616; formula C10H12N5O13P3, charge -4; SMILES Nc1ncnc2c1ncn2[C@@H]1O[C@H](COP(=O)([O-])OP(=O)([O-])OP(=O)([O-])[O-])[C@@H](O)[C@H]1O
- N(6)-methyl-AMP [N6-methyl-AMP(2−)]: CHEBI:144842; formula C11H14N5O7P, charge -2; SMILES CNc1ncnc2c1ncn2[C@@H]1O[C@H](COP(=O)([O-])[O-])[C@@H](O)[C@H]1O
- ADP [ADP(3−)]: CHEBI:456216; formula C10H12N5O10P2, charge -3; SMILES Nc1ncnc2c1ncn2[C@@H]1O[C@H](COP(=O)([O-])OP(=O)([O-])[O-])[C@@H](O)[C@H]1O
- H(+) [hydron]: CHEBI:15378; formula H, charge 1; SMILES [H+]
Reaction SMILES (left to right): CNC1=C2N=CN([C@@H]3O[C@H](CO)[C@@H](O)[C@H]3O)C2=NC=N1.NC1=NC=NC2=C1N=CN2[C@@H]1O[C@H](COP(=O)([O-])OP(=O)([O-])OP(=O)([O-])[O-])[C@@H](O)[C@H]1O>>CNC1=NC=NC2=C1N=CN2[C@@H]1O[C@H](COP(=O)([O-])[O-])[C@@H](O)[C@H]1O.NC1=NC=NC2=C1N=CN2[C@@H]1O[C@H](COP(=O)([O-])OP(=O)([O-])[O-])[C@@H](O)[C@H]1O.[H+]
Status: approved, chemically balanced.

Enzymes curated in Swiss-Prot (6 proteins, 5 organisms):
- Arabidopsis thaliana (Mouse-ear cress): ADK2, Adenosine kinase 2 (Q9LZG0; physiological direction left-to-right; experimental; PMID:17272833); ADK1, Adenosine kinase 1 (Q9SF85; physiological direction left-to-right; experimental; PMID:17272833)
- Homo sapiens (Human): ADK, Adenosine kinase (P55263; physiological direction left-to-right; experimental; PMID:40840445)
- Cricetulus griseus (Chinese hamster) (Cricetulus barabensis griseus): ADK, Adenosine kinase (P55262; physiological direction left-to-right; by similarity)
- Mus musculus (Mouse): Adk, Adenosine kinase (P55264; physiological direction left-to-right; by similarity)
- Rattus norvegicus (Rat): Adk, Adenosine kinase (Q64640; physiological direction left-to-right; by similarity)

Literature: PMID:40840445

These participants make up RHEA:86211: N(6)-methyladenosine + ATP = N(6)-methyl-AMP + ADP + H(+)
